fosbretabulin
Homo sapiens, Comparative Toxicogenomics Database, MeSH C058728

Fosbretabulin analog results in decreased expression of protein:
- CDC42, CDH5, EPHA2, MMP2, TWIST1, VIM (PMID 32717189)
- HIF1A, HK2, LDHA, MYC, PIK3CB, SLC2A1 (PMID 35122754)
- BCL2, CDC25C (PMID 25529822)

Fosbretabulin analog results in increased expression of protein:
- BAX, CCNB1, FAS (PMID 25529822)
- CDH1 (PMID 32717189)

Fosbretabulin results in increased phosphorylation of protein:
- BCL2, EIF4EBP1, MTOR, RPS6KB1 (PMID 24321340)

Fosbretabulin results in increased cleavage of protein:
- CASP3, PARP1 (PMID 24321340)
- CASP8, CASP9 (PMID 28906492)

Fosbretabulin analog results in increased cleavage of protein:
- CASP3, CASP8, CASP9 (PMID 25529822)

Fosbretabulin results in increased lipidation of protein:
- MAP1LC3B (PMID 28906492)

Fosbretabulin results in increased expression of mRNA:
- NDRG1 (PMID 28906492)

Fosbretabulin results in increased expression of protein:
- NDRG1 (PMID 28906492)

Fosbretabulin results in decreased expression of protein:
- SQSTM1 (PMID 28906492)

Fosbretabulin results in increased degradation of protein:
- SQSTM1 (PMID 24321340)

Fosbretabulin analog results in decreased expression of mRNA:
- VEGFA (PMID 32717189)

Fosbretabulin analog results in decreased secretion of protein:
- VEGFA (PMID 32717189)

Interactions in context:
- 2-(4-morpholinyl)-8-phenyl-4H-1-benzopyran-4-one promotes the reaction [fosbretabulin analog results in decreased expression of and results in decreased phosphorylation of AKT1 protein] (PMID 35122754)
- fosbretabulin analog results in decreased expression of and results in decreased phosphorylation of AKT1 protein (PMID 35122754)
- [ABT-737 results in decreased activity of BCL2 protein] which results in increased susceptibility to fosbretabulin (PMID 24321340)
- pyrazolanthrone inhibits the reaction [fosbretabulin results in increased phosphorylation of BCL2 protein] (PMID 24321340)
- [3-methyladenine co-treated with fosbretabulin] results in increased cleavage of CASP3 protein (PMID 24321340)
- 3-methyladenine promotes the reaction [fosbretabulin results in increased cleavage of CASP3 protein] (PMID 24321340)
- bafilomycin A1 promotes the reaction [fosbretabulin results in increased cleavage of CASP3 protein] (PMID 24321340)
- Chloroquine promotes the reaction [fosbretabulin results in increased cleavage of CASP3 protein] (PMID 28906492)
- NDRG1 protein affects the reaction [Chloroquine promotes the reaction [fosbretabulin results in increased cleavage of CASP3 protein]] (PMID 28906492)
- NDRG1 protein affects the reaction [fosbretabulin results in increased cleavage of CASP3 protein] (PMID 28906492)
- Chloroquine promotes the reaction [fosbretabulin results in increased cleavage of CASP8 protein] (PMID 28906492)
- Chloroquine promotes the reaction [fosbretabulin results in increased cleavage of CASP9 protein] (PMID 28906492)
- fosbretabulin analog results in increased phosphorylation of and results in decreased expression of CDK1 protein (PMID 25529822)
- 2-(4-morpholinyl)-8-phenyl-4H-1-benzopyran-4-one promotes the reaction [fosbretabulin analog results in decreased expression of HIF1A protein] (PMID 35122754)
- 2-(4-morpholinyl)-8-phenyl-4H-1-benzopyran-4-one promotes the reaction [fosbretabulin analog results in decreased expression of HK2 protein] (PMID 35122754)
- fosbretabulin analog inhibits the reaction [HK2 protein binds to VDAC1 protein] (PMID 35122754)
- 2-(4-morpholinyl)-8-phenyl-4H-1-benzopyran-4-one promotes the reaction [fosbretabulin analog results in decreased expression of LDHA protein] (PMID 35122754)
- Chloroquine promotes the reaction [fosbretabulin results in increased lipidation of MAP1LC3B protein] (PMID 28906492)
- MAPK8 protein affects the susceptibility to fosbretabulin (PMID 24321340)
- fosbretabulin analog results in decreased expression of and results in decreased activity of MMP9 protein (PMID 32717189)
- 2-(4-morpholinyl)-8-phenyl-4H-1-benzopyran-4-one promotes the reaction [fosbretabulin analog results in decreased expression of MYC protein] (PMID 35122754)
- Chloroquine promotes the reaction [fosbretabulin results in increased expression of NDRG1 protein] (PMID 28906492)
- NDRG1 protein affects the reaction [Chloroquine promotes the reaction [fosbretabulin results in increased cleavage of PARP1 protein]] (PMID 28906492)
- NDRG1 protein affects the reaction [fosbretabulin results in increased cleavage of PARP1 protein] (PMID 28906492)
- NDRG1 protein affects the susceptibility to [fosbretabulin co-treated with Chloroquine] (PMID 28906492)
- [3-methyladenine co-treated with fosbretabulin] results in increased cleavage of PARP1 protein (PMID 24321340)
- 3-methyladenine promotes the reaction [fosbretabulin results in increased cleavage of PARP1 protein] (PMID 24321340)
- bafilomycin A1 promotes the reaction [fosbretabulin results in increased cleavage of PARP1 protein] (PMID 24321340)
- Chloroquine promotes the reaction [fosbretabulin results in increased cleavage of PARP1 protein] (PMID 28906492)
- 2-(4-morpholinyl)-8-phenyl-4H-1-benzopyran-4-one promotes the reaction [fosbretabulin analog results in decreased expression of PIK3CB protein] (PMID 35122754)
- 2-(4-morpholinyl)-8-phenyl-4H-1-benzopyran-4-one promotes the reaction [fosbretabulin analog results in decreased expression of SLC2A1 protein] (PMID 35122754)
- Chloroquine inhibits the reaction [fosbretabulin results in decreased expression of SQSTM1 protein] (PMID 28906492)

Effects on cell and tissue processes:
- Acetylcysteine inhibits the reaction [fosbretabulin analog results in increased apoptotic process], in A549 Cells (PMID 35122754)
- Chloroquine promotes the reaction [fosbretabulin results in increased apoptotic process], in Bone and Bones, Cell Line, Tumor (PMID 28906492)
- [Chloroquine promotes the reaction [fosbretabulin results in increased apoptotic process]] which affects G0 to G1 transition, in Bone and Bones, Cell Line, Tumor (PMID 28906492)
- fosbretabulin analog results in increased apoptotic process, in A549 Cells (PMID 35122754)
- fosbretabulin results in increased apoptotic process, in HeLa Cells (PMID 22044164)
- fosbretabulin results in increased apoptotic process, in Bone and Bones, Cell Line, Tumor (PMID 28906492)
- [fosbretabulin results in increased apoptotic process] which affects G0 to G1 transition, in Bone and Bones, Cell Line, Tumor (PMID 28906492)
- NDRG1 protein affects the reaction [Chloroquine promotes the reaction [fosbretabulin results in increased apoptotic process]], in Bone and Bones, Cell Line, Tumor (PMID 28906492)
- NDRG1 protein affects the reaction [[Chloroquine promotes the reaction [fosbretabulin results in increased apoptotic process]] which affects G0 to G1 transition], in Bone and Bones, Cell Line, Tumor (PMID 28906492)
- NDRG1 protein affects the reaction [fosbretabulin results in increased apoptotic process], in Bone and Bones, Cell Line, Tumor (PMID 28906492)
- NDRG1 protein affects the reaction [[fosbretabulin results in increased apoptotic process] which affects G0 to G1 transition], in Bone and Bones, Cell Line, Tumor (PMID 28906492)
- Chloroquine promotes the reaction [fosbretabulin results in increased autophagy], in Bone and Bones, Cell Line, Tumor (PMID 28906492)
- Chloroquine promotes the reaction [[fosbretabulin results in increased autophagy] which results in increased lipidation of MAP1LC3B protein], in Bone and Bones, Cell Line, Tumor (PMID 28906492)
- fosbretabulin results in increased autophagy, in Bone and Bones, Cell Line, Tumor (PMID 28906492)
- [fosbretabulin results in increased autophagy] which results in increased lipidation of MAP1LC3B protein, in Bone and Bones, Cell Line, Tumor (PMID 28906492)
- fosbretabulin analog results in decreased cell adhesion, in Breast, Cell Line, Tumor (PMID 32717189)
- fosbretabulin analog inhibits the reaction [VEGFA protein results in increased cell chemotaxis], in Breast, Cell Line, Tumor (PMID 32717189)
- fosbretabulin analog results in decreased cell chemotaxis, in Breast, Cell Line, Tumor (PMID 32717189)
- fosbretabulin affects cell population proliferation, in Lung, Cell Line, Tumor (PMID 21663319)
- fosbretabulin affects cell population proliferation, in MCF-7 Cells (PMID 21663319)
- fosbretabulin results in decreased cell population proliferation, in HeLa Cells (PMID 21663319, 22044164)
- fosbretabulin results in decreased cell population proliferation, in Prostate, Cell Line, Tumor (PMID 22044164)
- fosbretabulin results in decreased cell population proliferation, in Human Umbilical Vein Endothelial Cells (PMID 22044164)
- fosbretabulin results in decreased cell population proliferation, in MCF-7 Cells (PMID 22044164)
- fosbretabulin results in decreased cell population proliferation, in HL-60 Cells (PMID 21663319)
- fosbretabulin results in decreased cell population proliferation, in Jurkat Cells (PMID 21663319)
- fosbretabulin results in decreased cell population proliferation, in K562 Cells (PMID 21663319)
- Acetylcysteine inhibits the reaction [fosbretabulin analog results in decreased cellular metabolic process], in A549 Cells (PMID 35122754)
- Chloroquine promotes the reaction [fosbretabulin results in decreased cellular metabolic process], in Bone and Bones, Cell Line, Tumor (PMID 28906492)
- fosbretabulin analog results in decreased cellular metabolic process, in A549 Cells (PMID 35122754)
- fosbretabulin results in decreased cellular metabolic process, in Bone and Bones, Cell Line, Tumor (PMID 28906492)
- NDRG1 protein affects the reaction [Chloroquine promotes the reaction [fosbretabulin results in decreased cellular metabolic process]], in Bone and Bones, Cell Line, Tumor (PMID 28906492)
- NDRG1 protein affects the reaction [fosbretabulin results in decreased cellular metabolic process], in Bone and Bones, Cell Line, Tumor (PMID 28906492)
- fosbretabulin analog results in decreased filamentous actin, in Breast, Cell Line, Tumor (PMID 32717189)
- Chloroquine promotes the reaction [fosbretabulin affects G0 to G1 transition], in Bone and Bones, Cell Line, Tumor (PMID 28906492)
- fosbretabulin affects G0 to G1 transition, in Bone and Bones, Cell Line, Tumor (PMID 28906492)
- NDRG1 protein affects the reaction [Chloroquine promotes the reaction [fosbretabulin affects G0 to G1 transition]], in Bone and Bones, Cell Line, Tumor (PMID 28906492)
- NDRG1 protein affects the reaction [fosbretabulin affects G0 to G1 transition], in Bone and Bones, Cell Line, Tumor (PMID 28906492)
- 2-(4-morpholinyl)-8-phenyl-4H-1-benzopyran-4-one promotes the reaction [[fosbretabulin analog affects glucose metabolic process] which results in decreased abundance of Glucose], in A549 Cells (PMID 35122754)
- fosbretabulin analog affects glucose metabolic process, in A549 Cells (PMID 35122754)
- [fosbretabulin analog affects glucose metabolic process] which results in decreased abundance of Glucose, in A549 Cells (PMID 35122754)
- 2-(4-morpholinyl)-8-phenyl-4H-1-benzopyran-4-one promotes the reaction [[fosbretabulin analog affects lactate metabolic process] which results in decreased abundance of Glucose], in A549 Cells (PMID 35122754)
- fosbretabulin analog affects lactate metabolic process, in A549 Cells (PMID 35122754)
- [fosbretabulin analog affects lactate metabolic process] which results in decreased abundance of Lactic Acid, in A549 Cells (PMID 35122754)
- fosbretabulin results in increased negative regulation of cell population proliferation, in A549 Cells (PMID 32217108)
- fosbretabulin results in increased negative regulation of mitotic cell cycle, in HeLa Cells (PMID 22044164)
- [3-methyladenine co-treated with fosbretabulin] affects positive regulation of apoptotic process, in Stomach (PMID 24321340)
- 3-methyladenine promotes the reaction [fosbretabulin affects positive regulation of apoptotic process], in Liver, Cell Line, Tumor (PMID 24321340)
- [ABT-737 results in decreased activity of BCL2 protein] promotes the reaction [fosbretabulin affects positive regulation of apoptotic process], in Stomach, Cell Line, Tumor (PMID 24321340)
- ATG5 protein affects the reaction [fosbretabulin affects positive regulation of apoptotic process], in Stomach, Cell Line, Tumor (PMID 24321340)
- bafilomycin A1 promotes the reaction [fosbretabulin affects positive regulation of apoptotic process], in Liver, Cell Line, Tumor (PMID 24321340)
- bafilomycin A1 promotes the reaction [fosbretabulin affects positive regulation of apoptotic process], in Stomach, Cell Line, Tumor (PMID 24321340)
- BECN1 protein affects the reaction [fosbretabulin affects positive regulation of apoptotic process], in Stomach, Cell Line, Tumor (PMID 24321340)
- fosbretabulin affects positive regulation of apoptotic process, in Stomach, Cell Line, Tumor (PMID 24321340)
- fosbretabulin affects positive regulation of apoptotic process, in Liver, Cell Line, Tumor (PMID 24321340)
- fosbretabulin analog results in increased positive regulation of apoptotic process, in HeLa Cells (PMID 25529822)
- fosbretabulin analog results in increased positive regulation of apoptotic process, in Connective Tissue, Cell Line, Tumor (PMID 25529822)
- fosbretabulin results in increased positive regulation of apoptotic process, in A549 Cells (PMID 32217108)
- MAPK8 protein affects the reaction [fosbretabulin affects positive regulation of apoptotic process], in Stomach, Cell Line, Tumor (PMID 24321340)
- [Paclitaxel results in decreased regulation of cellular response to drug] inhibits the reaction [fosbretabulin results in increased positive regulation of apoptotic process], in A549 Cells (PMID 32217108)
- pyrazolanthrone promotes the reaction [fosbretabulin affects positive regulation of apoptotic process], in Stomach, Cell Line, Tumor (PMID 24321340)
- fosbretabulin affects positive regulation of autophagy, in Breast, Cell Line, Tumor (PMID 24321340)
- fosbretabulin affects positive regulation of autophagy, in Liver, Cell Line, Tumor (PMID 24321340)
- fosbretabulin affects positive regulation of autophagy, in Stomach, Cell Line, Tumor (PMID 24321340)
- fosbretabulin analog results in decreased positive regulation of cell cycle G2/M phase transition, in HeLa Cells (PMID 25529822)
- fosbretabulin analog results in decreased positive regulation of cell cycle G2/M phase transition, in Connective Tissue, Cell Line, Tumor (PMID 25529822)
- fosbretabulin analog results in increased positive regulation of cell death, in Stomach, Epithelial Cells, Cell Line, Tumor (PMID 25529822)
- fosbretabulin analog results in increased positive regulation of cell death, in Lung, Epithelial Cells, Cell Line, Tumor (PMID 25529822)
- fosbretabulin analog results in increased positive regulation of cell death, in Ovary, Epithelial Cells, Cell Line, Tumor (PMID 25529822)
- fosbretabulin analog results in increased positive regulation of cell death, in MCF-7 Cells (PMID 25529822)
- fosbretabulin analog results in decreased positive regulation of microtubule polymerization, in HeLa Cells (PMID 25529822)
- fosbretabulin analog results in decreased positive regulation of microtubule polymerization, in Connective Tissue, Cell Line, Tumor (PMID 25529822)
- fosbretabulin results in decreased positive regulation of microtubule polymerization, in HeLa Cells (PMID 25529822)
- fosbretabulin results in decreased positive regulation of microtubule polymerization, in Connective Tissue, Cell Line, Tumor (PMID 25529822)
- fosbretabulin results in increased positive regulation of protein serine/threonine kinase activity, in Hep G2 Cells (PMID 18434188)
- Chloroquine promotes the reaction [fosbretabulin results in increased protein lipidation], in Bone and Bones, Cell Line, Tumor (PMID 28906492)
- Chloroquine promotes the reaction [[fosbretabulin results in increased protein lipidation] which results in increased lipidation of MAP1LC3B protein], in Bone and Bones, Cell Line, Tumor (PMID 28906492)
- fosbretabulin results in increased protein lipidation, in Bone and Bones, Cell Line, Tumor (PMID 28906492)
- [fosbretabulin results in increased protein lipidation] which results in increased lipidation of MAP1LC3B protein, in Bone and Bones, Cell Line, Tumor (PMID 28906492)
- Acetylcysteine inhibits the reaction [[fosbretabulin analog affects reactive oxygen species metabolic process] which results in increased abundance of Reactive Oxygen Species], in A549 Cells (PMID 35122754)
- fosbretabulin analog affects reactive oxygen species metabolic process, in A549 Cells (PMID 35122754)
- [fosbretabulin analog affects reactive oxygen species metabolic process] which results in increased abundance of Reactive Oxygen Species, in A549 Cells (PMID 35122754)
- [Paclitaxel results in decreased regulation of cellular response to drug] which results in decreased susceptibility to fosbretabulin, in A549 Cells (PMID 32217108)
- fosbretabulin affects regulation of JNK cascade, in Stomach, Cell Line, Tumor (PMID 24321340)
- fosbretabulin analog results in decreased tube formation, in Breast, Cell Line, Tumor (PMID 32717189)
- fosbretabulin analog inhibits the reaction [VEGFA protein results in increased wound healing, spreading of cells], in Breast, Cell Line, Tumor (PMID 32717189)
- fosbretabulin analog results in decreased wound healing, spreading of cells, in Breast, Cell Line, Tumor (PMID 32717189)
